1,2-dihexadecanoyl-sn-glycero-3-phospho-(1D-myo-inositol-3,5-phosphate) (cpd41098) in ModelSEED biochemistry

formula C41H76O19P3, charge -5; SMILES CCCCCCCCCCCCCCCC(=O)OC[C@H](COP(=O)([O-])O[C@@H]1[C@H](O)[C@H](OP(=O)([O-])[O-])[C@@H](O)[C@H](OP(=O)([O-])[O-])[C@H]1O)OC(=O)CCCCCCCCCCCCCCC; InChIKey UZMPYXSDDZXMAI-LNNNXZRXSA-I

Synonyms: (2R)-2,3-bis(palmitoyloxy)propyl (1S,2R,3R,5S,6R)-2,4,6-trihydroxy-3,5-bis(phosphonatooxy)cyclohexyl phosphate

ChEBI 78994

Formed in:
- ATP + 1,2-dihexadecanoyl-sn-glycero-3-phospho-(1D-myo-inositol-3-phosphate) <=> ADP + H+ + 1,2-dihexadecanoyl-sn-glycero-3-phospho-(1D-myo-inositol-3,5-phosphate) (rxn51534)
Consumed in:
- H2O + 1,2-dihexadecanoyl-sn-glycero-3-phospho-(1D-myo-inositol-3,5-phosphate) => Phosphate + 1,2-dihexadecanoyl-sn-glycero-3-phospho-(1D-myo-inositol-5-phosphate) (rxn52127)